CSNK1E (Homo sapiens): relations recorded in HumanCyc
Pathway Commons derived these pairs by rule from the database's reactions. Any PMIDs belong to those reactions, and may not test the pair.

CSNK1E catalyses a step that follows the step catalysed by OGA [PMID 11788610].